BAAT (Homo sapiens): relations recorded in HumanCyc
The pairs below are inferred automatically from reactions and complexes. Any citations are for those, not for the pair itself.

BAAT catalyses a step that follows the step catalysed by AGXT [PMID 1703535, 6783036, 9038835, 9783918, 11980911]; AGXT2 [PMID 20018850]; ANPEP [PMID 11980911, 12675513]; CNDP2 [PMID 964683, 4074331, 4919261, 6993048, 11980911, 12473676 and 2 more]; DPEP1 [PMID 964683, 4074331, 6293969, 11980911]; DPEP2 [PMID 12738806]; FMO1 [PMID 32156684]; PIPOX [PMID 10642506, 11980911]; SHMT1 [PMID 627563, 8505317, 8611185, 9038835, 11980911]; SHMT2 [PMID 8999870]; SLC36A1 [PMID 10884298, 11390972, 11959859, 11980911, 12809675, 15345686 and 4 more]; SLC38A5 [PMID 11980911, 12845534, 18195088]; SLC6A18 [PMID 19478081]; SLC6A5 [PMID 11980911, 12719981]; SLC6A6 [PMID 1324004, 2206910, 8010975, 10884298, 11980911, 12719981 and 4 more]; SLC6A9.
BAAT catalyses a step that precedes the step catalysed by AACS [PMID 2037576, 7061490, 8034703, 9153233, 10092594, 10578051 and 15 more]; ABHD14B [PMID 31478652]; ACAA1 [PMID 1679347, 3821403, 6766863, 7487879, 7649996, 7775433 and 43 more]; ACAA2 [PMID 18371312]; ACAT1 [PMID 5725512, 17371050]; ACAT2 [PMID 9153233, 10092594, 10578051, 10817395, 10884298, 10944470 and 7 more]; ACLY [PMID 1371749, 2037576, 2295639, 8034703, 9153233, 10092594 and 19 more]; ACSBG1 [PMID 2037576, 8034703, 10884298, 10954726, 12663868, 12975357 and 2 more]; ACSBG2 [PMID 2037576, 8034703, 9153233, 10092594, 10578051, 10817395 and 15 more]; ACSF3 [PMID 21846720]; ACSL1 [PMID 1531127, 2037576, 8034703, 9153233, 9784915, 10092594 and 21 more]; ACSL3 [PMID 1531127, 2037576, 8034703, 9153233, 9784915, 10092594 and 25 more]; ACSL6 [PMID 2037576, 8034703, 10548543, 10884298, 12663868, 14699511 and 3 more]; ACSM1 [PMID 10434065, 11470804]; ACSM3; ACSM4; ACSM5; ACSM6; ACSS1; ACSS2 [PMID 2037576, 8034703, 9153233, 10092594, 10578051, 10817395 and 12 more]; ACSS3; ALDH1B1; ALDH3A1 [PMID 6884990, 9153233, 10092594, 10578051, 10817395, 10884298 and 10 more]; ALDH3B1 [PMID 6884990, 9153233, 10092594, 10578051, 10817395, 10884298 and 10 more]; ALDH3B2 [PMID 6884990, 9153233, 10092594, 10578051, 10817395, 10884298 and 10 more].
BAAT catalyses a step that precedes the step catalysed by ALDH6A1 [PMID 1527093, 10947204]; BCKDHA [PMID 2365818, 3718468, 9621512]; BCKDHB [PMID 2365818, 3718468, 9621512]; CPT1A [PMID 44, 1988962, 3955080, 7551818, 7977144, 8214594 and 43 more]; CPT1B [PMID 44, 1988962, 3955080, 7551818, 7977144, 8214594 and 43 more]; CPT1C [PMID 44, 1988962, 3955080, 7551818, 7977144, 8214594 and 42 more]; CPT2 [PMID 44, 1528846, 1988962, 3955080, 7551818, 7977144 and 43 more]; DBT [PMID 2365818, 3718468, 9621512]; DHTKD1 [PMID 23141293]; DLD [PMID 2365818, 3718468, 9621512]; HADHB [PMID 7639525]; SCP2 [PMID 1703300, 8034703, 8656081, 9153233, 9245689, 10092594 and 14 more]; SLC27A2 [PMID 2037576, 8034703, 9153233, 9784915, 10092594, 10198260 and 28 more]; SLC27A4 [PMID 9, 2009, 9153233, 10092594, 10518211, 10578051 and 16 more]; SLC27A5 [PMID 2037576, 8034703, 9153233, 10092594, 10479480, 10578051 and 18 more].
BAAT controls consumption of chenodeoxycholoyl-CoA(4-) [PMID 2037576, 8034703, 10884298, 11980911, 12543708, 12663868 and 1 more]; choloyl-CoA(4-) [PMID 2037576, 8034703, 10817395, 10884298, 10944470, 11454857 and 5 more]; glycine zwitterion [PMID 2037576, 8034703, 10884298, 11980911, 12543708, 12663868 and 1 more]; taurine zwitterion [PMID 2037576, 8034703, 10884298, 11980911, 12543708, 12663868 and 1 more].
BAAT controls production of coenzyme A(4-) [PMID 2037576, 8034703, 9153233, 10092594, 10578051, 10817395 and 11 more]; glycochenodeoxycholate [PMID 2037576, 8034703, 10884298, 11980911, 12543708, 12663868 and 1 more]; glycocholate [PMID 2037576, 8034703, 10884298, 11980911, 12543708, 12663868 and 1 more]; taurochenodeoxycholate [PMID 11980911]; taurocholate [PMID 2037576, 8034703, 10884298, 11980911, 12543708, 12663868 and 1 more].